# ACOX2
Organism: Homo sapiens
Identifier: Q99424
Protein name: Peroxisomal acyl-coenzyme A oxidase 2

Regulation collected from pathway and interaction resources:
1. Signalling regulators without a cited paper, each activates ACOX2: PPARA, PPARD, RXRA, RXRB, RXRG [Wang]
2. Transcription factors without a cited paper, each regulates transcription of ACOX2: PPARA [KEGG, RegNetwork, TRED, DoRothEA confidence A]

Intercellular roles and location: intracellular, transmembrane